A biosynthetic gene cluster
Organism: Amycolatopsis orientalis (NCBI taxon 31958)
Biosynthetic class: NRPS, Type I
Locus: AJ223999.1
Annotation: completeness unknown, quality questionable.

Genes, in cluster order
- CAA11792.1: PCZA363.1
- CAA11793.1: PCZA363.2. predicted role: transport
- CAA11794.1: PCZA363.3. predicted role: biosynthetic; domain order AMP-binding - PCP - Cglyc - AMP-binding - PCP - Epimerization - TIGR01720 - Condensation_DCL - AMP-binding - PCP
- CAA11795.1: PCZA363.4. predicted role: biosynthetic; domain order NRPS-COM_Nterm - Cglyc - AMP-binding - PCP - Epimerization - TIGR01720 - Cglyc - AMP-binding - PCP - Epimerization - TIGR01720 - Cglyc - AMP-binding - PCP
- CAA11796.1: PCZA363.5. predicted role: biosynthetic; domain order NRPS-COM_Nterm - Cglyc - AMP-binding - PCP - X - Thioesterase
- CAA11799.1: PCZA363.8. predicted role: biosynthetic, additional
- CAA11797.1: PCZA363.6. predicted role: biosynthetic, additional; domains p450
- CAA11798.1: PCZA363.7. predicted role: biosynthetic, additional; domains p450
- CAA11800.1: PCZA361.27

References: PMID 9545426

This cluster makes chloroeremomycin (MIBiG BGC0000322).

Compounds
- chloroeremomycin: C73H88Cl2N10O26, 1590.5248 Da; SMILES C[C@H]1[C@@H]([C@@](C[C@@H](O1)O[C@@H]2[C@H]([C@@H]([C@H](O[C@H]2OC3=C4C=C5C=C3OC6=C(C=C(C=C6)[C@H]([C@H](C(=O)N[C@H](C(=O)N[C@H]5C(=O)N[C@@H]7C8=CC(=C(C=C8)O)C9=C(C=C(C=C9[C@H](NC(=O)[C@H]([C@@H](C1=CC(=C(O4)C=C1)Cl)O[C@H]1C[C@]([C@H]([C@@H](O1)C)O)(C)N)NC7=O)C(=O)O)O)O)CC(=O)N)NC(=O)[C@@H](CC(C)C)NC)O)Cl)CO)O)O)(C)N)O; database ids pubchem:445806